References for The Sodium Channel Auxiliary Subunit TipE (SCAT) Family (TC 8.A.19)
============================================================

Bourdin, C.M., N.C. Guérineau, L. Murillo, S. Quinchard, K. Dong, and C. Legros. (2015). Molecular and functional characterization of a novel sodium channel TipE-like auxiliary subunit from the American cockroach Periplaneta americana. Insect Biochem Mol Biol 66: 136-144.
Derst, C., C. Walther, R.W. Veh, D. Wicher, and S.H. Heinemann. (2006). Four novel sequences in Drosophila melanogaster homologous to the auxiliary Para sodium channel subunit TipE. Biochem. Biophys. Res. Commun. 339: 939-948.
Feng, G., P. Deák, M. Chopra, and L.M. Hall. (1995). Cloning and functional analysis of TipE, a novel membrane protein that enhances Drosophila para sodium channel function. Cell 82: 1001-1011.
Gurnett, C.A. and K.P. Campbell. (1996). Transmembrane auxiliary subunits of voltage-dependent ion channels. J. Biol. Chem. 271: 27975-27978.
Li, J., R.M. Waterhouse, and E.M. Zdobnov. (2011). A remarkably stable TipE gene cluster: evolution of insect Para sodium channel auxiliary subunits. BMC Evol Biol 11: 337.
Wang, L., Y. Du, Y. Nomura, and K. Dong. (2015). Distinct modulating effects of TipE-homologs 2-4 on Drosophila sodium channel splice variants. Insect Biochem Mol Biol 60: 24-32.
Wang, L., Y. Nomura, Y. Du, and K. Dong. (2013). Differential effects of TipE and a TipE-homologous protein on modulation of gating properties of sodium channels from Drosophila melanogaster. PLoS One 8: e67551.